tRNA processing

16 reactions in ModelSEED biochemistry, ordered through shared intermediates.

1. RXN0-6478.c (rxn26399): (nothing) <=> CPD0-2351. EC 3.1.26.12
2. exoribonuclease II (rxn26074): CPD0-2351 <=> CPD0-2354 + Ribonucleoside-Monophosphates. EC 3.1.13.1
3. RXN0-6480.c (rxn26402): CPD0-2354 <=> ssRNAs + tRNAs. EC 3.1.26.5
4. RXN0-6485.c (rxn26408): (nothing) <=> CPD0-2352. EC 3.1.26.12
5. ribonuclease P (rxn17834): CPD0-2352 <=> CPD0-2353 + ssRNAs. EC 3.1.26.5
6. RXN0-6482.c (rxn26405): Phosphate + CPD0-2353 <=> Ribonucleoside-Diphosphates + tRNAs. EC 2.7.7.56
7. unnamed reaction (rxn42660): H2O <=> CPD0-2352
8. RXN0-6481.c (rxn26404): Phosphate + CPD0-2352 <=> CPD0-2354 + Ribonucleoside-Diphosphates. EC 2.7.7.56
9. unnamed reaction (rxn46933): H2O + CPD0-2354 <=> tRNAs + tRNA-fragment. EC 3.1.26.5
10. unnamed reaction (rxn47200): H2O <=> CPD0-2351
11. RXN0-6479.c (rxn26401): CPD0-2351 <=> CPD0-2352 + Nucleoside-Monophosphates. EC 3.1.13.1
12. RXN0-6483.c (rxn26406): CPD0-2352 <=> CPD0-2354 + Ribonucleoside-Monophosphates. EC 3.1.13.5
13. RXN0-6484.c (rxn26407): CPD0-2353 <=> Nucleoside-Monophosphates + tRNAs. EC 3.1.13.5
14. unnamed reaction (rxn40757): H2O + CPD0-2351 <=> CPD0-2352 + Nucleoside-Monophosphates. EC 3.1.13.1
15. unnamed reaction (rxn48202): H2O + CPD0-2352 <=> CPD0-2353 + tRNA-fragment
16. unnamed reaction (rxn47427): H2O + CPD0-2351 <=> CPD0-2354 + Ribonucleoside-Monophosphates

Classes: Nucleic Acid Processing; Macromolecule Modification